PHTF1 (putative homeodomain transcription factor 1)
Homo sapiens, CollecTRI2

Regulator class: DNA-binding transcription factor
Content: signed links from curated resources and from text mining of abstracts (ExTRI2); counts in brackets are statements of an increase or a decrease

Activated targets (3):
- APAF1 (apoptotic peptidase activating factor 1): ExTRI2 (2 up, 0 down); PMID 26448723
- BCL11B (BCL11 transcription factor B): ExTRI2; PMID 26448723
- FEM1B (fem-1 homolog B): ExTRI2; PMID 26448723
